KRE28 (SGD:S000002940)
GO-CAM causal activity model. Organism: Saccharomyces cerevisiae S288C.

Annotated activities:
- KRE28 has no recorded molecular function [no data found: GO_REF:0000015]
- KRE28 has no recorded biological process [no data found: GO_REF:0000015]
Other statements:
- KRE28 (located in chromosome, centromeric region) [direct assay: PMID 14565975]
- KRE28 (located in kinetochore) [direct assay: PMID 19893618]
- KRE28 (part of Knl1/Spc105 complex) [direct assay: PMID 14565975]